Activation of DNA Damage Tolerance Pathways May Improve Immunotherapy of Mesothelioma
Activation of DNA Damage Tolerance Pathways May Improve Immunotherapy of Mesothelioma. Hélène Brossel, et al. Cancers (Basel). 2021 Jul;13(13):3211. PMC8269013, F5

The concept of DDT induction combined with immune checkpoint inhibition. The paradigm is based on the administration of DNA-damaging drug to transiently activate the intrinsic mutagenic DDT pathway. Suboptimal doses of these compounds would activate error-prone DDT pathways (i.e., TLS) and increase random mutations. Providing that these mutations induce non-synonymous changes in coding genes, the newly formed peptides could be processed and presented by the MHC-I complex. Appearance of these neoantigens would occur in the absence of significant toxicity for immune cells.

Candidate Homo sapiens genes, from OCR of the figure and alias matching: SOX10, CD274, PDCD1, RPL17, CTLA4
